# UDPglucose:trans-cinnamate beta-D-glucosyltransferase
KEGG reaction R02256

Equation:
UDP-glucose + trans-Cinnamate <=> UDP + trans-Cinnamoyl beta-D-glucoside

Compounds:
* UDP (C00015, C9H14N2O12P2)
* UDP-glucose (C00029, C15H24N2O17P2)
* trans-Cinnamate (C00423, C9H8O2)
* trans-Cinnamoyl beta-D-glucoside (C04164, C15H18O7)

Substrate-product pairs:
* UDP / UDP-glucose (RC00005)
* trans-Cinnamate / trans-Cinnamoyl beta-D-glucoside (RC00523)

Enzymes:
* cinnamate beta-D-glucosyltransferase (EC 2.4.1.177)

Cross-references:
* RHEA: 13440
